N-acetyl-D-glucosamine + O2 = N-acetyl-D-glucosamino-1,5-lactone + H2O2
Rhea reaction RHEA:69504

Left side:
- N-acetyl-D-glucosamine: CHEBI:506227; formula C8H15NO6, charge 0; SMILES CC(=O)N[C@H]1C(O)O[C@H](CO)[C@@H](O)[C@@H]1O
- O2 [dioxygen]: CHEBI:15379; formula O2, charge 0; SMILES O=O
Right side:
- N-acetyl-D-glucosamino-1,5-lactone: CHEBI:42870; formula C8H13NO6, charge 0; SMILES CC(=O)N[C@H]1C(=O)O[C@H](CO)[C@@H](O)[C@@H]1O
- H2O2 [hydrogen peroxide]: CHEBI:16240; formula H2O2, charge 0; SMILES OO
Reaction SMILES (left to right): CC(=O)N[C@H]1C(O)O[C@H](CO)[C@@H](O)[C@@H]1O.O=O>>CC(=O)N[C@H]1C(=O)O[C@H](CO)[C@@H](O)[C@@H]1O.[H]OO[H]
Status: approved, chemically balanced.
Comment: RHEA:69504 part of RHEA:13029 Has also been published in: "Purification and properties of N-acyl-D-hexosamine oxidase from Pseudomonas sp 15-1." Horiuchi, T. Agric. Biol. Chem. 53 (1989) 361–368. DOI:10.1080/00021369.1989.10869298 https://www.tandfonline.com/doi/abs/10.1080/00021369.1989.10869298

Enzymes curated in Swiss-Prot (1 proteins, 1 organisms):
- Ralstonia solanacearum (strain UW551): RRSL_02030, N-acetyl-D-hexosamine oxidase (A3RXB7; experimental; PMID:34709726)

Literature: PMID:34709726
